# Hair follicle
Organism: Homo sapiens
Source: UniProt tissue, tissue

Members (14):
COL22A1, DAPL1, FOXC1, KAZN, KRT15, KRT25, KRT26, KRT27, KRT28, KRT35, KRT39, KRT40, SCEL, SNRPE